ARIH1 (Homo sapiens): relations recorded in Comparative Toxicogenomics Database
Gene-to-gene relations here were derived automatically, often by joining two papers through a shared chemical. They need not mean that one gene acts on the other.

ARIH1 has its expression controlled by FGF2 [PMID 37664457].
ARIH1 has its state changed by AQP7 [PMID 11972053, 32406909]; AQP9 [PMID 11972053, 19341753, 32406909]; AS3MT [PMID 28537708, 32406909]; CTSL [PMID 23968587, 32406909]; GSTO1 [PMID 16930657, 32406909]; PNP [PMID 12928150, 19248796, 32406909]; SLC31A1 [PMID 25594011, 25624349]; SLCO1B1 [PMID 16479312, 32406909].
ARIH1 is affected by Arsenic [PMID 32525701]; CGP 52608 [PMID 28238834]; FR900359 [PMID 37730182]; KU-55933 [PMID 25624349]; N(alpha)-methyl-L-tryptophan [PMID 31054353]; N-benzyloxycarbonyl-L-leucyl-L-leucyl-L-leucinal [PMID 25624349]; Selenium [PMID 19244175]; Vitamin E [PMID 19244175]; Zinc deficiency [PMID 18593933]; arsenite(3-) [PMID 32406909]; atrazine [PMID 22378314, 25929836]; benzo[a]pyrene [PMID 19770486, 21632981]; benzo[a]pyrene diol epoxide I [PMID 19150397, 20018196]; bisphenol A [PMID 25047013]; cisplatin [PMID 25624349]; cobalt dichloride [PMID 19376846]; copper(II) sulfate [PMID 19549813]; cyclosporin A [PMID 20106945]; doxorubicin [PMID 29803840]; ethyl methanesulfonate [PMID 23649840]; ivermectin [PMID 32959892]; methyl methanesulfonate [PMID 23649840]; methylmercury chloride [PMID 28001369]; ouabain [PMID 16412265]; ozone [PMID 35430440].
ARIH1 is affected by paracetamol [PMID 17585979, 21420995, 33387578]; temozolomide [PMID 31758290]; tetrahydropalmatine [PMID 20109541]; valproic acid [PMID 23179753, 25979313, 29154799].
ARIH1 is in a complex with EIF4E2; G3BP1; RORA.